Type: synthetic organic, approved drug

Targets:
β1-adrenoceptor [ADRB1] (antagonist, non-selective; pKi 5.8-6.1; human; PMID 15655528, 41485077)
β1-adrenoceptor [ADRB1] (antagonist; pA2 5.7-6.3; human; PMID 15716385)
β2-adrenoceptor [ADRB2] (antagonist, non-selective; pKi 6.7-6.9; human; PMID 15655528, 41485077)
β3-adrenoceptor [ADRB3] (antagonist; pKi 5.1; human; PMID 15655528)
β3-adrenoceptor [ADRB3] (antagonist; pA2 4.9-5.3; human; PMID 16129733)

Ligand: sotalol